Pathway figure: The genes involved in PCP signaling
Paper: Planar Cell Polarity Signaling in the Drosophila Eye. Andreas Jenny. Curr Top Dev Biol. ;93:189-227. PMC5310647, F3
Automatic matches of the figure's words to Drosophila melanogaster gene names (unchecked): ds, fz, Galphao, dsh, pk, fj, dgo, msn, sqh, zip

Caption: Schematic of the genes involved in PCP signaling. (A) Core PCP genes, JNK cascade, and cytoskeletal branch. In flies, the link between Dsh and the Rho family GTPases is currently unknown. The involvement of MRLC is inferred from wing data. (B) Ft/Ds module. Note that the hierarchical relationship between Ft/Ds and the core PCP pathway is unclear.
